Menaquinone biosynthesis in Pseudomonas aeruginosa (strain ATCC 15692 / DSM 22644 / CIP 104116 / JCM 14847 / LMG 12228 / 1C / PRS 101 / PAO1)

Class: Quinol/quinone metabolism

Sub-pathway: menaquinol from 1,4-dihydroxy-2-naphthoate
Step 2 of 2: Ubiquinone/menaquinone biosynthesis C-methyltransferase UbiE, gene ubiE (PA5063), UniProt Q9HUC0, EC 2.1.1.163, 2.1.1.201
  a 2-demethylmenaquinol + S-adenosyl-L-methionine = a menaquinol + S-adenosyl-L-homocysteine + H(+) [RHEA:42640]
  a 2-methoxy-6-(all-trans-polyprenyl)benzene-1,4-diol + S-adenosyl-L-methionine = a 5-methoxy-2-methyl-3-(all-trans-polyprenyl)benzene-1,4-diol + S-adenosyl-L-homocysteine + H(+) [RHEA:28286]
  Function: Methyltransferase required for the conversion of demethylmenaquinol (DMKH2) to menaquinol (MKH2) and the conversion of 2-polyprenyl-6-methoxy-1,4-benzoquinol (DDMQH2) to 2-polyprenyl-3-methyl-6-methoxy-1,4-benzoquinol (DMQH2).
  Evidence for the pathway: by sequence model
